Curated chemical-gene interactions, Comparative Toxicogenomics Database
Organism: Phlebotomus papatasi

The compound results in decreased activity of protein:
- ACHE (PMID 23379291)

Compound: Benzenaminium, 4,4'-(3-oxo-1,5-pentanediyl)bis(N,N-dimethyl-N-2-propenyl-), Dibromide (MeSH D002093)
